MNXR100241: Glucose transport via sodium symport

Reaction: D-glucose (MNXM1364061) [side 1] + 2 Na(+) (MNXM27) [side 1] = D-glucose (MNXM1364061) [side 2] + 2 Na(+) (MNXM27) [side 2]
Mass and charge balanced. Transport between compartments.
Compounds:
- D-glucose (MNXM1364061; chebi:4167), C6H12O6, charge 0, SMILES OC[C@H]1OC(O)[C@H](O)[C@@H](O)[C@@H]1O
- Na(+) (MNXM27; chebi:29101), Na, charge 1, SMILES [Na+]

The same reaction in each source database:
- BiGG GLCt4_2 (Glucose transport via sodium symport): D-Glucose [cytosol] + 2 Sodium [cytosol] = D-Glucose [extracellular] + 2 Sodium [extracellular]
- Rhea 70495: D-glucose(out) + 2 Na(+)(out) = D-glucose(in) + 2 Na(+)(in)
- VMH HMR_8884: 2 Sodium [extracellular] + D-glucose [extracellular] => 2 Sodium [cytosol] + D-glucose [cytosol]
